Reaction: 2 a reduced ferredoxin [iron-sulfur] cluster + 2 H(+) + O2 + 1-18:3-2-16:2-monogalactosyldiacylglycerol = 2 an oxidized ferredoxin [iron-sulfur] cluster + 1-(9Z,12Z,15Z)-octadecatrienoyl-2-(7Z,10Z,13Z)-hexadecatrienoyl-3-O-(beta-D-galactosyl)-sn-glycerol + 2 H2O
Mass and charge balanced.

The same reaction in each source database:
- MetaCyc: 1-18:3-2-16:2-monogalactosyldiacylglycerol + dioxygen + 2 a reduced ferredoxin [iron-sulfur] cluster + 2 H+ => 1-18:3-2-16:3-monogalactosyldiacylglycerol + 2 H2O + 2 an oxidized ferredoxin [iron-sulfur] cluster

Names: sn-2 acyl-lipid omega-3 desaturase (ferredoxin)
EC numbers: 1.14.19.35 (sn-2 acyl-lipid omega-3 desaturase (ferredoxin))
Source identifiers: MetaCyc RXN-8309
MetaNetX MNXR122246
